dTDP-4-oxo-L-rhamnose (cpd00522) in ModelSEED biochemistry

formula C16H22N2O15P2, charge -2, mass 544.0; SMILES Cc1cn([C@H]2C[C@H](O)[C@@H](COP(=O)([O-])OP(=O)([O-])O[C@H]3O[C@@H](C)C(=O)[C@@H](O)[C@H]3O)O2)c(=O)[nH]c1=O; InChIKey PSXWNITXWWECNY-LPVGZGSHSA-L

Synonyms: dTDP-4-dehydro-6-deoxy-L-mannose; dTDP-4-dehydro-6-deoxy-alpha-L-mannose; dTDP-4-dehydro-6-deoxy-beta-L-mannose; dTDP-4-dehydro-alpha-L-rhamnose; dTDP-4-dehydro-beta-L-rhamnose; dTDP-4-keto-L-rhamnose; dTDP-4-oxo-6-deoxy-L-mannose; dTDP-4-oxo-6-deoxy-alpha-L-mannose

KEGG C00688; MetaCyc CPD-13980, DTDP-DEOH-DEOXY-MANNOSE; ChEBI 62830; BiGG dtdp4d6dm

Formed in:
- dTDP-4-oxo-6-deoxy-D-glucose <=> dTDP-4-oxo-L-rhamnose (rxn02000, EC 5.1.3.13)
- NADP + dTDP-6-deoxy-L-talose <=> NADPH + H+ + dTDP-4-oxo-L-rhamnose (rxn02002, EC 1.1.1.134, 1.1.1.344)
- NADP + dTDP-rhamnose <=> NADPH + H+ + dTDP-4-oxo-L-rhamnose (rxn02003, EC 1.1.1.133)
- dTDP-4-oxo-2,6-dideoxy-L-mannose => dTDP-4-oxo-L-rhamnose (rxn04306)
- dTDP-4-oxo-L-rhamnose [outside] <=> dTDP-4-oxo-L-rhamnose [inside] (rxn29901)
- NAD + dTDP-6-deoxy-L-talose <=> NADH + H+ + dTDP-4-oxo-L-rhamnose (rxn40067, EC 1.1.1.339)
- dTDP-6-deoxy-L-talose + NAD-P-OR-NOP <=> H+ + dTDP-4-oxo-L-rhamnose + NADH-P-OR-NOP (rxn44898, EC 1.1.1.344)
Consumed in:
- H+ + dTDP-4-oxo-L-rhamnose + 3-hydroxydecanoyl-3-hydroxydecanoate <=> dTDP + L-rhamnosyl-3-hydroxydecanoyl-3-hydroxydecanoate (rxn13903)
- H+ + dTDP-4-oxo-L-rhamnose + L-rhamnosyl-3-hydroxydecanoyl-3-hydroxydecanoate <=> dTDP + L-rhamnosyl-Lrhamnosyl-3-hydroxydecanoyl-3-hydroxydecanoate (rxn13904)
- S-Adenosyl-L-methionine + dTDP-4-oxo-L-rhamnose <=> S-Adenosyl-homocysteine + H+ + dTDP-4-oxo-5-C-methyl-L-rhamnose (rxn40252)
- dTDP-4-oxo-L-rhamnose => H2O + dTDP-3,4-dioxo-2,6-dideoxy-L-glucose (rxn44089)
- S-Adenosyl-L-methionine + dTDP-4-oxo-L-rhamnose <=> S-Adenosyl-homocysteine + H+ + dTDP-4-dehydro-3-methyl-beta-L-rhamnose (rxn59118)